hypothetical protein (PA5233)

Organism: Pseudomonas aeruginosa PAO1
General function: bacterial-type flagellum-dependent cell motility, chemotaxis